Interferon-Induced OAS-RNase L/PKR Pathway and the effect of hnRNP A1 depletion
The differential impact of HNRNPA1 isoforms on gene expression and their relevance to dsRNA-mediated innate immune response. Jade-Emmanuelle Deshaies, et al. Sci Rep. 2025;15(NA). PMC12046027, F8

The Interferon-Induced OAS-RNase L/PKR Pathway and the effect of hnRNP A1 depletion. DsRNA are recognized by TLR3 and activate signaling pathway to induce type I interferon. Secretion of IFN activates the IFN receptor and subsequent signaling pathway, ultimately leading to transcription of ISGs, including the dsRNA sensors OASs. Upon binding to dsRNA, OASs will synthesize 2–5As, second messenger needed for the dimerization and activation of RNase L. RNase L will degrade RNA, including circRNA, which maintains PKR in an inactivated state. At the same time, PKR will also bind dsRNA and will be activated following an autophosphorylation event. This facilitates the formation of RLBs and results in the activation of transcription of IFNs and ISGs. Arrows in red represent the various steps modulated by hnRNP A1 depletion. Created in BioRender. Vande Velde, C. (2025) https://BioRender.com/c96y999

Possible Homo sapiens genes, matched automatically to the figure's text: TLR3, RNASEL, OAS1, OAS2, RSAD2, IFIT1, IRF7
